Conceptual model of hypothesized mechanisms for activation of natriuretic and antioxidant mechanisms by glucagon-like peptide 1 (GLP-1) receptor agonists
GLP-1 receptor agonists in diabetic kidney disease: from the patient-side to the bench-side. Brad P. Dieter, et al. Am J Physiol Renal Physiol. 2018 Dec 1;315(6):F1519-F1525. PMC6337002, F2

Conceptual model of hypothesized mechanisms for activation of natriuretic and antioxidant mechanisms by glucagon-like peptide 1 (GLP-1) receptor agonists. GLP-1 receptor agonists inhibit Na+/H+ exchanger 3 (NHE3) via a protein kinase A (PKA) and cyclic adenosine monophosphate (cAMP) dependent pathway to induce natriuresis. Antioxidant effects of GLP-1 receptor agonists occur through activation of protein kinase A and inhibition of nicotinamide adenine dinucleotide phosphate (NADPH) oxidase.

Automatic matches of the figure's words to Homo sapiens gene names (unchecked): PRKAR1A, PRKACG, PRKAR2A, PRKAR2B, SLC9A3, PRKACB, PRKAR1B, PRKACA
